Pathway figure: IAV NS1 and SARS-CoV-2 Nsp1 antagonism of innate immune responses
Paper: Antiviral responses versus virus-induced cellular shutoff: a game of thrones between influenza A virus NS1 and SARS-CoV-2 Nsp1. Ahmed Magdy Khalil, et al. Front Cell Infect Microbiol. 2024;14(NA). PMC10875036, F5
Text mining of the figure suggests these Homo sapiens genes: IFNAR1, IFNAR2, TYK2, JAK1, TLR3, TLR7, MYD88, TRIM25, EIF2A, STAT1, IRF3, STAT2, ISG15, MAVS, IRF7, IRF9

Caption: IAV NS1 and SARS-CoV-2 Nsp1 antagonism of innate immune responses. The induction of innate immune response is initiated by triggering TLRs and RLRs pathways after IAV (red) or SARS-CoV-2 (purple) entrance to susceptible cells. The recognition of PAMPs by PRRs leads to the activation of a signal transduction cascade that involves several modulators, including, among others, TRIF, MyD88, PACT, TRIM25, and Riplet, which leads to the phosphorylation of IRF3/7. Nuclear translocation of phosphorylated IRF3/7 induces the transcription of IFN. Through the Janus kinase (JAK)1 and TYK2 signaling pathway, binding of IFN to the IFNR1/2 receptors leads to the phosphorylation of transcription factors STAT1 and STAT2 which together with IRF9 translocate to the nucleus resulting in the expression of hundreds of ISGs with antiviral activity. Both IAV NS1 (red) and SARS-CoV-2 Nsp1 (purple) can interact with various cellular host factors to inhibit activation of IRF3/7, prevent the maturation and nuclear exportation of cellular mRNA, blocking the loading of cellular mRNA to the ribosomes (Nsp1), or counteracting the antiviral response of different ISGs. This figure was created with Biorender.com
